autotaxin
Class: enzyme
Family: LPA synthesis
Genes: human ENPP2; mouse Enpp2; rat Enpp2

Ligands:
BI-2545 (inhibitor, inhibition, selective; pIC50 8.5; rat; PMID 29259743)
BI-2545 (inhibitor, inhibition, selective; pIC50 8.7; human; PMID 29259743)
BIO-32546 (inhibitor, inhibition; pIC50 6.3; human)
PF-8380 (inhibitor, inhibition, selective; pIC50 8.6-8.8; human; PMID 20392816, 23300119)
X-165 (inhibitor, inhibition; pIC50 7.3; human; PMID 32584034)
cambritaxestat (inhibitor, inhibition; pIC50 9.0; human; PMID 27780639)
example 1.11 [WO2014139978] (inhibitor, inhibition, selective; pIC50 9.0; human)
example 2 [WO2013054185] (inhibitor, inhibition, selective; pIC50 8.6; human)
example 31 (24) [WO2012005227] (inhibitor, inhibition, selective; pIC50 8.0; rat; PMID 29197066)
example 31 (24) [WO2012005227] (inhibitor, inhibition, selective; pIC50 7.6; rat; PMID 29197066)
inhibitor 32 [PMID: 29620892] (inhibitor, inhibition; pIC50 7.2; mouse; PMID 29620892)
ziritaxestat (inhibitor, inhibition, selective; pKi 7.8; human; PMID 28414242)